MetaCyc pathway class: L-arginine Biosynthesis

ModelSEED biochemistry holds 19 reactions in this class.

Broader classes: Proteinogenic Amino Acid Biosynthesis; Amino Acid Biosynthesis

Pathways whose reactions all fall in this class (6):
- L-arginine biosynthesis I (via L-ornithine) (9 reactions)
- L-arginine biosynthesis II (acetyl cycle) (9 reactions)
- L-arginine biosynthesis III (via N-acetyl-L-citrulline) (9 reactions)
- L-arginine biosynthesis IV (archaebacteria) (9 reactions)
- L-ornithine biosynthesis I (5 reactions)
- nitric oxide biosynthesis II (mammals) (4 reactions)